SynGO synapse annotation of Prkaca
Organism: Rattus norvegicus
Type: Gene Ontology causal activity model
Rationale: "We found partial overlap of the RIα label with synaptophysin, which labels presynaptic vesicles (fig. (fig.2a).2a). Importantly, RIα was observed to be concentrated in other vicinities of the presynapse as well. In the postsynaptic region, RIα immunoreactivity showed partial overlap with the mitochondrial marker (lipoic acid); overlap with mitochondria in muscle fibers was also observed (fig. (fig.2b).2b). In muscle, labeling of the I-band by anti RIα was dominant. The I-band contains actin and is where mitochondria are located, but has no myosin.". Experimental description: "Sprague-Dawley male rats weighing 100 g (about 4 weeks old) were anesthetized "

Annotated activities:
1. activity of Prkaca [confocal microscopy, immunodetection assay: PMID 11716788]
   occurs in: presynapse (part of neuromuscular junction) [PMID 11716788]

Gene products: Prkaca